Pathway figure: Core roles of the de novo serine synthesis pathway in tumors
Paper: The “serine code” of metabolic reprogramming: multidimensional roles of the serine synthesis pathway in tumors and novel breakthroughs for targeted therapy. Peng Su, et al. Front Immunol. 2026 Feb 24;17(NA). PMC12971912, F1
Text mining of the figure suggests these Homo sapiens genes: PHGDH, SHMT2, MTOR, CTNNB1, CCND1

Caption: Core roles of the de novo serine synthesis pathway in tumors. This figure illustrates the core mechanisms by which the de novo serine synthesis pathway (SSP) drives malignant tumor progression from three dimensions: the metabolic basis for tumor proliferation, redox homeostasis regulation, and tumor immune microenvironment remodeling. 1. Metabolic basis for tumor proliferation: The glycolytic intermediate 3-phosphoglycerate is oxidized to 3-phosphohydroxypyruvate under the catalysis of phosphoglycerate dehydrogenase (PHGDH). Subsequently, 3-phosphohydroxypyruvate is converted to 3-phosphoserine by phosphoserine aminotransferase 1 (PSAT1), and finally hydrolyzed to serine via phosphoserine phosphatase (PSPH). This process provides the material foundation and one-carbon units required for the biosynthesis of nucleotides, proteins and phospholipids to support the rapid proliferation of tumor cells. PSAT1 regulates the degradation of cyclin D1 through the mTOR/p70S6K signaling axis, further promoting cell proliferation. In addition, serine hydroxymethyltransferase 2 (SHMT2) forms a positive feedback loop with β-catenin to activate the Wnt signaling pathway, thereby driving tumor progression. 2. Regulation of redox homeostasis: NADPH generated via serine metabolism can scavenge intracellular reactive oxygen species (ROS) and maintain redox homeostasis in tumor cells. When the SSP is inhibited, the production of NADPH decreases and ROS accumulates, ultimately inducing apoptosis in tumor cells. 3. Remodeling of the tumor immune microenvironment: PHGDH-mediated de novo serine synthesis promotes the production of α-ketoglutarate, which activates the mTORC1 signaling pathway in macrophages, induces their polarization toward the M2 phenotype and sustains high expression of programmed death ligand 1 (PD-L1). Consequently, the cytotoxic function of CD8+ T cells is suppressed
